EC 3.4.23.5: cathepsin D (BRENDA) (part 4 of 7)
Reaction: Specificity similar to, but narrower than, that of pepsin A. Does not cleave the Gln4-His bond in B chain of insulin

Kannappan, R.; Satoh, Y.; Iriyama, N.; Ando, M.; Sawada, M.T.; Takahashi, N.; Furuhata, K.; Uda, Y. Identification and characterization of cathepsin D in a highly purified sialidase from starfish A. pectinifera (2008), J. Biochem., 143, 117-122.
Organisms: Patiria pectinifera
Substrates and products: MOCAc-Gly-Lys-Pro-Ile-Leu-Phe-Phe-Arg-Leu-Lys(Dnp)-D-Arg-NH2 + H2O -> ?
Inhibitors (-): pepstatin A
Specific activity: 1.15 µmol/min/mg (after preparative PAGE (gel concentration 7%))
Molecular weight: 50000 Da (SDS-PAGE)
Purification: purified by ammonium sulfate precipitation and octyl sepharose, Con-A sepharose, CM-sephadex columns sequentially. Finally, by preparative gel electrophoresis. On SDS-PAGE the purified preparation gives two bands 50 kDa and 47 kDa. The upper band is characterized as cathepsin D and the lower band as sialidase. The two enzymes are separated from each other by using high-performance gel-filtration chromatography
Names used: cathepsin D

Haidar, B.; Kiss, R.S.; Sarov-Blat, L.; Brunet, R.; Harder, C.; McPherson, R.; Marcel, Y.L. Cathepsin D, a lysosomal protease, regulates ABCA1-mediated lipid efflux (2006), J. Biol. Chem., 281, 39971-39981.
Organisms: Homo sapiens, Mus musculus
Inhibitors (-): pepstatin A [Homo sapiens]; pepstatin A (blocking the activity of CTSD reduces ABCA1 expression and protein abundance in both macrophages and CHO cells and apolipoprotein A-I-mediated lipid efflux by more than 70%. Consistent with its role in the proteolytic processing of prosaposin, inactivation of CTSD function results in the accumulation of glycosphingolipid and free cholesterol in late endosomes/lysosomes. Inhibition of CTSD also causes retention of ABCA1 in lysosomal compartments, reducing its trafficking to the plasma membrane) [Mus musculus]
Source tissue: macrophage (comparative transcriptome analysis is carried out in cholesterol-loaded monocyte-derived macrophages from low high density lipoprotein cholesterol (HDL-C) patients and control group: expression of CTSD is reduced by 50% in monocyte-derived macrophages of low HDL subjects, most significantly those with cholesterol efflux defects but without mutation in ABCA1 groups as compared with controls) [Homo sapiens]; macrophage cell line (cell line J774 is used) [Mus musculus]
Variants: blocking the expression of CTSD by small interfering RNA reduces ABCA1 expression and protein abundance in macrophages and apolipoprotein A-I-mediated lipid efflux by more than 70%. Conversely, overexpression increases both ABCA1 mRNA expression and cellular ABCA1 protein [Mus musculus]
Application: medicine (the results demonstrate an important role for CTSD in intracellular cholesterol trafficking and ABCA1-mediated efflux. Decreased CTSD expression may contribute to low plasma HDL-C levels) [Mus musculus, Homo sapiens]
Names used: cathepsin D [Mus musculus, Homo sapiens]; CTSD [Mus musculus, Homo sapiens]

Baechle, D.; Flad, T.; Cansier, A.; Steffen, H.; Schittek, B.; Tolson, J.; Herrmann, T.; Dihazi, H.; Beck, A.; Mueller, G.A.; Mueller, M.; Stevanovic, S.; Garbe, C.; Mueller, C.A.; Kalbacher, H. Cathepsin D is present in human eccrine sweat and involved in the postsecretory processing of the antimicrobial peptide DCD-1L (2006), J. Biol. Chem., 281, 5406-5415.
Organisms: Homo sapiens
Substrates and products: Amca-EEKPISFFRLGK + H2O -> Amca-EEKPISF + FRLGK (CatD cleaves the substrate Amca-EEKPISFFRLGK specifically between the two phenylalanine residues yielding the two peptides Amca-EEKPISF and FRLGK. Only the first peptide can be detected using fluorescence detection); LLGDFFRKSKEKIGKEFKRIVQRIKDFLRNLVPRTES + H2O -> LLGDF + FRKSKEKIGKEFKRIVQRIKDFLRNLVPRTES (LL-37, peptide present in human sweat. Only weak cleavage is seen between Phe5 and Phe6 yielding FRK-32 and between Phe27 and Leu28 yielding LRN-10 and LLG-27); LLGDFFRKSKEKIGKEFKRIVQRIKDFLRNLVPRTES + H2O -> LLGDFFRKSKEKIGKEFKRIVQRIKDF + LRNLVPRTES (LL-37, peptide present in human sweat. Only weak cleavage is seen between Phe5 and Phe6 yielding FRK-32 and between Phe27 and Leu28 yielding LRN-10 and LLG-27); SSLLEKGLDGAKKAVGGLGKLGKDAVEDLESVGKGAVHDVKDVLDSVL + H2O -> SSLLEKGLDGAKKAVGGLGKLGKDAVEDL + ESVGKGAVHDVKDVLDSVL (DCD-1L, peptide present in human sweat. DCD-1L is cleaved by CatD dominantly between Leu44 and Asp45 yielding SSL-44 and the tetrapeptide DSVL and to a lower amount between Leu29 and Glu30 leading to the peptide SSL-29 and corresponding peptides ESV-19 and ESV-15, respectively. These cleavage sites agree well with the specificity of CatD, which preferably cleaves proteins and peptides with leucine or an aromatic amino acid residue in the P1 position); SSLLEKGLDGAKKAVGGLGKLGKDAVEDLESVGKGAVHDVKDVLDSVL + H2O -> SSLLEKGLDGAKKAVGGLGKLGKDAVEDLESVGKGAVHDVKDVL + DSVL (DCD-1L, peptide present in human sweat. DCD-1L is cleaved by CatD dominantly between Leu44 and Asp45 yielding SSL-44 and the tetrapeptide DSVL and to a lower amount between Leu29 and Glu30 leading to the peptide SSL-29 and corresponding peptides ESV-19 and ESV-15, respectively. These cleavage sites agree well with the specificity of CatD, which preferably cleaves proteins and peptides with leucine or an aromatic amino acid residue in the P1 position)
Inhibitors (-): no inhibition by iodoacetamide and E64 (inhibitors for cysteine proteases), leupeptin, and phenylmethanesulfonyl fluoride (inhibitors for serine proteases) or EDTA and 1,10-phenanthroline (inhibitors for metalloproteases); pepstatin A
Specific activity: CatD is active in human sweat
Source tissue: sweat (CatD is expressed in human eccrine sweat. Both forms, the active beta-chain of CatD (31 kDa) as well as the proform (56 kDa) can be detected in eccrine sweat, the latter in lower amounts)
Molecular weight: 31000 Da (active beta-chain of CatD); 56000 Da (proform of CatD)
pH optimum: 3.5 (assay at)
Temperature optimum: 37 °C (assay at)
Application: medicine (cathepsin D is involved in the postsecretory processing of the antimicrobial peptide DCD-1L in human sweat)
Names used: CatD; cathepsin D

Conus, S.; Perozzo, R.; Reinheckel, T.; Peters, C.; Scapozza, L.; Yousefi, S.; Simon, H.U. Caspase-8 is activated by cathepsin D initiating neutrophil apoptosis during the resolution of inflammation (2008), J. Exp. Med., 205, 685-698.
Organisms: Homo sapiens, Mus musculus
Substrates and products: ((7-methoxycoumarin-4-yl)acetyl-Pro-Leu-Gly-Leu-N-3-(2,4-dinitro-phenyl)-L-2,3-diaminopropionyl-Ala-Arg-NH2) + H2O -> ? [Homo sapiens]
Inhibitors (-): pepstatin A (inhibition of cathepsin D results in delayed caspase activation and reduced neutrophil apoptosis) [Homo sapiens]
Localisation: azurophil granule (cathepsin D is released from azurophilic granules in neutrophils in a caspase-independent but reactive oxygen species-dependent manner. Under inflammatory conditions the translocation of cathepsin D in the cytosol is blocked) [Homo sapiens]
Source tissue: neutrophil (studies are carried out using peripheral blood neutrophils which are purified from healthy normal individuals and patients suffering from septic shock by Ficoll-Hypaque centrifugation) [Homo sapiens]
Variants: cathepsin deficient mice show a delayed caspase activation and reduced neutrophil apoptosis. Furthermore, cathepsin D deficiency prolongs innate immune responses in experimental bacterial infection and in septic shock [Mus musculus]
Application: medicine (a new proapoptotic pathway is shown in which caspase-8 is activated by cathepsin D initiating neutrophil apoptosis during the resolution of inflammation) [Mus musculus, Homo sapiens]
Names used: cathepsin D [Mus musculus, Homo sapiens]

Lou, X.; Xiao, T.; Zhao, K.; Wang, H.; Zheng, H.; Lin, D.; Lu, Y.; Gao, Y.; Cheng, S.; Liu, S.; Xu, N. Cathepsin D is secreted from M-BE cells: its potential role as a biomarker of lung cancer (2007), J. Proteome Res., 6, 1083-1092.
Organisms: Homo sapiens
Source tissue: bronchial epithelial cell line (in M-BE, a SV40T-transformed human bronchial epithelial cell line with phenotypic features of early tumorigenesis, it is shown by 2-DE/MALDI-TOF that cathepsin D among 23 other proteins is up-regulated); using a tissue microarray it is shown that the cathepsin D expression levels in squamous cell carcinoma tissues is significantly higher than those in normal donors; plasma (cathepsin D protein is over-expressed in plasma of 36 (out of 104) patients with lung squamous cell carcinoma)
Application: medicine (cathepsin D might serve as a biomarker for lung cancer)
Names used: cathepsin D

Morales, M.E.; Rinaldi, G.; Gobert, G.N.; Kines, K.J.; Tort, J.F.; Brindley, P.J. RNA interference of Schistosoma mansoni cathepsin D, the apical enzyme of the hemoglobin proteolysis cascade (2008), Mol. Biochem. Parasitol., 157, 160-168.
Organisms: Schistosoma mansoni
Substrates and products: 7-methoxycoumarin-4-acetyl-Gly-Lys-Pro-Ile-Leu-Phe-Phe-Arg-Leu-Lys(DNP)-Arg-amide + H2O -> ?
Variants: cultured schistosomules of Schistosoma mansoni are exposed by square wave electroporation to double stranded RNA specific for cDNA encoding cathepsin D. RNAi-mediated reductions in transcript levels leads to phenotypic changes including significant growth retardation in vitro and suppression of aspartic protease enzyme activity. In addition, black-pigmented heme, the end point by-product of normal hemoglobin proteolysis that accumulates in the schistosome gut, is not apparent within the guts of the treated schistosomules. Their guts appear to be red in color, rather than black, apparently indicating the presence of intact rather than digested host hemoglobin
pH optimum: 3.5 (assay at)
Temperature optimum: 37 °C (assay at)
Names used: cathepsin D

Demoz, M.; Castino, R.; Follo, C.; Hasilik, A.; Sloane, B.F.; Isidoro, C. High yield synthesis and characterization of phosphorylated recombinant human procathepsin D expressed in mammalian cells (2006), Protein Expr. Purif., 45, 157-167.
Organisms: Homo sapiens
Substrates and products: aminomethylcoumarine-conjugated hemoglobin + H2O -> ?
Inhibitors (-): pepstatin A
Specific activity: during incubation at acid pH the purified proCDrec undergoes autocatalytic processing and acquires pepstatin A-sensitive enzyme activity
Post-translational modification: glycoprotein (proCDrec is largely secreted into the culture medium, although it contains high-mannose oligosaccharides with uncovered mannose-6-phosphate residues); proteolytic modification (intracellular proCDrec is processed into the 48 kDa intermediate single-chain and the 31 plus 13 kDa double-chain form. Processing is slower than in normal cells)
Molecular weight: 13000 Da (double chain form); 31000 Da (double chain form); 48000 Da (intermediate); 53000 Da (precursor (proCDrec))
pH optimum: 3.6-5 (assay at)
Temperature optimum: 37 °C (assay at)
Cloning: a vaccinia virus expression system is used for the production of recombinant human cathepsin D in human cell lines MCF7 (breast cancer), HepG2 (hepatocarcinoma) and HeLa (cervix cancer) and non-human cell line BSC1 (simian kidney epithelial). For generation of a recombinant vaccinia virus the full-length cathepsin D cDNA comprising the ATG codon is inserted downstream of a synthetic vaccinia late promoter into the vector pMJ601 which also contains the Escherichia coli LacZ gene. This expression cassette is flanked by segments of the vaccinia thymidine kinase (TK) gene that allows homologous recombination with the wild-type virus
Purification: using pepstatin A-chromatography
Names used: cathepsin D; proCDrec

Fritchie, K.; Siintola, E.; Armao, D.; Lehesjoki, A.E.; Marino, T.; Powell, C.; Tennison, M.; Booker, J.M.; Koch, S.; Partanen, S.; Suzuki, K.; Tyynelae, J.; Thorne, L.B. Novel mutation and the first prenatal screening of cathepsin D deficiency (CLN10) (2009), Acta Neuropathol., 117, 201-208.
Organisms: Homo sapiens
Variants: S100F (mutant, activity affected, causative of congenital neuronal ceroid lipofuscinose)
Names used: cathepsin D

Markicevic, M.; Petrovic, A.; Kanjer, K.; Neskovic-Konstantinovic, Z.; Nikolic-Vukosavujevic, D. Estrogen-regulated cut-off values of pS2 and cathepsin D expression in breast carcinomas (2008), Adv. Exp. Med. Biol., 617, 341-348.
Organisms: Homo sapiens
Source tissue: breast cancer cell
Names used: cathepsin D

Beaujouin, M.; Liaudet-Coopman, E. Cathepsin D overexpressed by cancer cells can enhance apoptosis-dependent chemo-sensitivity independently of its catalytic activity (2008), Adv. Exp. Med. Biol., 617, 453-461.
Organisms: Homo sapiens
Inhibitors (-): pepstatin A
Localisation: lysosome
Variants: D231N (catalytically inactive)
Molecular weight: 34000 Da
Names used: cathepsin D

Fernandez-Aguilar, S.; Noel, J.C. Expression of cathepsin D and galectin 3 in tubular carcinomas of the breast (2008), APMIS, 116, 33-40.
Organisms: Homo sapiens
Source tissue: breast cancer cell
Names used: cathepsin D

Zaidi, N.; Maurer, A.; Nieke, S.; Kalbacher, H. Cathepsin D: a cellular roadmap (2008), Biochem. Biophys. Res. Commun., 376, 5-9.
Organisms: Clupea harengus, Homo sapiens
Protein: ctsd (Q9DEX3) [Clupea harengus]
Localisation: lysosome [Homo sapiens]
Subunits: exclusively as a single-chain form [Clupea harengus]; synthesized as single polypeptide chain that is proteolytically processed into mature CatD that exist as a two-chain form: an amino terminal light chain (14000 Da) and a carboxyl-terminal heavy chain (34000 Da), associated by hydrophobic interactions [Homo sapiens]
Names used: cathepsin D [Homo sapiens, Clupea harengus]

Zaragoza, R.; Torres, L.; Garcia, C.; Eroles, P.; Corrales, F.; Bosch, A.; Lluch, A.; Garcia-Trevijano, E.R.; Vina, J.R. Nitration of cathepsin D enhances its proteolytic activity during mammary gland remodelling after lactation (2009), Biochem. J., 419, 279-288.
Organisms: Mus musculus, Rattus norvegicus
Protein: Ctsd (P24268) [Rattus norvegicus]
Source tissue: mammary gland [Mus musculus, Rattus norvegicus]
Names used: cathepsin D [Mus musculus, Rattus norvegicus]

Sevlever, D.; Jiang, P.; Yen, S.H. Cathepsin D is the main lysosomal enzyme involved in the degradation of alpha-synuclein and generation of its carboxy-terminally truncated species (2008), Biochemistry, 47, 9678-9687.
Organisms: Homo sapiens, Mus musculus
Protein: CTSD (P07339) [Homo sapiens]; Ctsb (P10605) [Mus musculus]
Natural substrates and products: alpha-synuclein + H2O -> ? [Homo sapiens]
Substrates and products: alpha-synuclein + H2O -> ? [Mus musculus]
Localisation: lysosome [Mus musculus, Homo sapiens]
Source tissue: 3D5 cell (derived from human neuroblastoma cell line BE2-M17D) [Homo sapiens]; brain [Mus musculus, Homo sapiens]
Names used: cathepsin D [Mus musculus, Homo sapiens]

Salvioli, R.; Ricci-Vitiani, L.; Tatti, M.; Scarpa, S.; De Maria, R.; Vaccaro, A.M. The secretion and maturation of prosaposin and procathepsin D are blocked in embryonic neural progenitor cells (2008), Biochim. Biophys. Acta, 1783, 1480-1489.
Organisms: Homo sapiens
Substrates and products: MOCAc-Gly-Lys-Pro-Ile-Leu-Phe-Phe-Arg-Leu-Lys(Dnp)gamma-NH2 + H2O -> ?
Localisation: lysosome
Source tissue: embryonic neural stem cell; fibroblast
Subunits: exist as precursor (53000-50000 Da),intermediate (48000-45000 Da) and mature (33000-30000 Da) isoforms, SDS-PAGE
Names used: cathepsin D

Zheng, X.; Chu, F.; Mirkin, B.L.; Sudha, T.; Mousa, S.A.; Rebbaa, A. Role of the proteolytic hierarchy between cathepsin L, cathepsin D and caspase-3 in regulation of cellular susceptibility to apoptosis and autophagy (2008), Biochim. Biophys. Acta, 1783, 2294-2300.
Organisms: Homo sapiens
Substrates and products: caspase-3 + ? -> (not stated)
Names used: cathepsin D

Bishop, M.T.; Kovacs, G.G.; Sanchez-Juan, P.; Knight, R.S. Cathepsin D SNP associated with increased risk of variant Creutzfeldt-Jakob disease (2008), BMC Med. genet., 9, 31.
Organisms: Homo sapiens
Protein: CTSD (P07339) (CTSD (P07339): natural variant A58V)
Names used: cathepsin D

Hu, L.; Roth, J.M.; Brooks, P.; Luty, J.; Karpatkin, S. Thrombin up-regulates cathepsin D which enhances angiogenesis, growth, and metastasis (2008), Cancer Res., 68, 4666-4673.
Organisms: Homo sapiens
Protein: CTSD (P07339)
Names used: cathepsin D

Sagulenko, V.; Muth, D.; Sagulenko, E.; Paffhausen, T.; Schwab, M.; Westermann, F. Cathepsin D protects human neuroblastoma cells from doxorubicin-induced cell death (2008), Carcinogenesis, 29, 1869-1877.
Organisms: Homo sapiens
Source tissue: Tet21N cell
Names used: cathepsin D

Benes, P.; Vetvicka, V.; Fusek, M. Cathepsin D - many functions of one aspartic protease (2008), Crit. Rev. Oncol. Hematol., 68, 12-28.
Organisms: Homo sapiens
Substrates and products: actin + H2O -> ?; alpha-synuclein + H2O -> ?; alpha1-Antichymotrypsin + H2O -> ?; amyloid beta A4 protein + H2O -> ?; androgen receptor + H2O -> ?; apolipoprotein B + H2O -> ?; apolipoprotein E + H2O -> ?; BID + H2O -> ?; cathepsin B + H2O -> ?; cathepsin L + H2O -> ?; collagens + H2O -> ?; connectin + H2O -> ?; cystatin C + H2O -> ?; dermcidin + H2O -> ?; endostatin + H2O -> ?; Fibrin + H2O -> ?; Fibrinogen + H2O -> ?; fibroblast growth factor + H2O -> ?; Fibronectin + H2O -> ?; Glucagon + H2O -> ?; Hemoglobin + H2O -> ?; insulin + H2O -> ?; insulin-like growth factor binding protein + H2O -> ?; interleukin-1 + H2O -> ?; kallistatin + H2O -> ?; kininogen + H2O -> ?; macrophage inflammatory protein-1 alpha + H2O -> ?; macrophage inflammatory protein-1 beta + H2O -> ?; mutant huntingtin + H2O -> ?; myelin basic protein + H2O -> ?; myosin + H2O -> ?; neurofilaments + H2O -> ?; osteocalcin + H2O -> ?; Parathyroid hormone + H2O -> ?; plasminogen + H2O -> ?; prolactin + H2O -> ?; prosaposin + H2O -> ?; proteoglycans + H2O -> ?; secondary lymphoid-tissue chemokine + H2O -> ?; Tau + H2O -> ?; thioredoxin-1 + H2O -> ?; thyroglobulin + H2O -> ?; transglutaminase 1 + H2O -> ?; tropomyosin + H2O -> ?; tubulin + H2O -> ?
Localisation: endosome; lysosome; phagosome
Molecular weight: procathepsin D: 52000 Da, single chain intermediate active enzyme form: 48000 Da, mature protease: 34000 Da (heavy chain) and 14000 Da (light chain)
Names used: cathepsin D

Castino, R.; Delpal, S.; Bouguyon, E.; Demoz, M.; Isidoro, C.; Ollivier-Bousquet, M. Prolactin promotes the secretion of active cathepsin D at the basal side of rat mammary acini (2008), Endocrinology, 149, 4095-4105.
Organisms: Rattus norvegicus
Protein: Ctsd (P24268)
Substrates and products: prolactin + H2O -> ?
Source tissue: mammary gland
Names used: cathepsin D

Wozniak, B.; Mila-Kierzenkowska, C.; Wozniak, A.; Drewa, G.; Soponska, M.; Drewa, T.; Krzyzynska-Malinowska, E.; Makarewicz, R.; Kowalski, T.; Szmytkowska, K. The effect of combined therapy on activity of cathepsin D and alpha-1-antitrypsin in the blood serum of women with cervical cancer (2008), Eur. J. Gynaecol. Oncol., 29, 617-619.
Organisms: Homo sapiens
Localisation: lysosome
Source tissue: blood serum
Names used: cathepsin D

Jia, A.; Zhang, X.H. Molecular cloning, characterization and expression analysis of cathepsin D gene from turbot Scophthalmus maximus (2008), Fish Shellfish Immunol., 26, 606-613.
Organisms: Scophthalmus maximus
Protein: B6C963 (B6C963: turbot, formerly named Scophthalmus maximus)
Expression: up-regulated (the expression levels of cathepsin D in liver and head kidney increase gradually after 8 h and exceeded the background level after 24 h after challenge with Vibrio harveyi)
Localisation: endosome; lysosome
Source tissue: gill; head kidney; heart; intestine; kidney; liver; liver (highest expression); muscle; spleen
Subunits: x * 36000, mature cathepsin D, calculated from amino acid sequence
Molecular weight: 36000 Da (mature cathepsin D, calculated); 36000 Da (mature cathepsin D, calculated from amino acid sequence); 42700 Da (pre-pro-cathepsin D, calculated); 42700 Da (prepro-cathepsin D, calculated from amino acid sequence)
pI: 5.2 (mature D, calculated from amino acid sequence); 5.21 (mature cathepsin D, calculated); 6.17 (pre-pro-cathepsin D, calculated); 6.2 (prepro-cathepsin D, calculated from amino acid sequence)
Names used: cath-D; cathepsin D

Szajda, S.D.; Snarska, J.; Jankowska, A.; Roszkowska-Jakimiec, W.; Puchalski, Z.; Zwierz, K. Cathepsin D and carcino-embryonic antigen in serum, urine and tissues of colon adenocarcinoma patients (2008), Hepatogastroenterology, 55, 388-393.
Organisms: Homo sapiens
Source tissue: colonic adenocarcinoma cell; serum; urine
Names used: cathepsin D

Khalkhali-Ellis, Z.; Abbott, D.E.; Bailey, C.M.; Goossens, W.; Margaryan, N.V.; Gluck, S.L.; Reuveni, M.; Hendrix, M.J. IFN-gamma regulation of vacuolar pH, cathepsin D processing and autophagy in mammary epithelial cells (2008), J. Cell. Biochem., 105, 208-218.
Organisms: Homo sapiens
Substrates and products: Mca-Pro-Leu-Gly-Leu-Dpa-Ala-Arg-NH2 + H2O -> ?
Localisation: lysosome
Source tissue: HMEC cell; HMEC-1330 cell; MCF-7 cell; MDA-MB-231 cell
Names used: cathepsin D

Castino, R.; Peracchio, C.; Salini, A.; Nicotra, G.; Trincheri, N.F.; Demoz, M.; Valente, G.; Isidoro, C. Chemotherapy drug response in ovarian cancer cells strictly depends on a cathepsin D - bax activation loop (2009), J. Cell. Mol. Med., 13, 1096-1109.
Organisms: Homo sapiens
Substrates and products: aminomethylcoumarin-hemoglobin + H2O -> ?
Source tissue: A-2780 cell; OVCAR-3 cell
Names used: cathepsin D

Breton, J.; Gage, M.C.; Hay, A.W.; Keen, J.N.; Wild, C.P.; Donnellan, C.; Findlay, J.B.; Hardie, L.J. Proteomic screening of a cell line model of esophageal carcinogenesis identifies cathepsin D and aldo-keto reductase 1C2 and 1B10 dysregulation in Barretts esophagus and esophageal adenocarcinoma (2008), J. Proteome Res., 7, 1953-1962.
Organisms: Homo sapiens
Protein: CTSD (P07339)
Source tissue: Barrett's epithelial cell line (CP-A hTRT, CP-C hTRT, CP-D hTRT); BIC-1 cell; FLO-1 cell; HET-1A cell; KYSE-30 cell; OE-21 cell; OE-33 cell; SEG-1 cell
Subunits: x * 27000, x * 35000, SDS-PAGE
Molecular weight: 27000 Da (x * 27000, x * 35000, SDS-PAGE); 35000 Da (x * 27000, x * 35000, SDS-PAGE)
Names used: cathepsin D

Cheng, A.L.; Huang, W.G.; Chen, Z.C.; Zhang, P.F.; Li, M.Y.; Li, F.; Li, J.L.; Li, C.; Yi, H.; Peng, F.; Duan, C.J.; Xiao, Z.Q. Identificating cathepsin D as a biomarker for differentiation and prognosis of nasopharyngeal carcinoma by laser capture microdissection and proteomic analysis (2008), J. Proteome Res., 7, 2415-2426.
Organisms: Homo sapiens
Protein: CTSD (P07339)
Source tissue: nasopharyngeal carcinoma cell; nasopharynx epithelium
Subunits: x * 26229
Molecular weight: 26229 Da (x * 26229)
pI: 5.31
Names used: cathepsin D

Moon, C.; Lee, T.K.; Kim, H.; Ahn, M.; Lee, Y.; Kim, M.D.; Sim, K.B.; Shin, T. Immunohistochemical study of cathepsin D in the spinal cords of rats with clip compression injury (2008), J. Vet. Med. Sci., 70, 937-941.
Organisms: Rattus norvegicus
Source tissue: spinal cord
Subunits: x * 31000, active form, SDS-PAGE; x * 44000, inactive form, SDS-PAGE
Molecular weight: 31000 Da (x * 31000, active form, SDS-PAGE); 44000 Da (x * 44000, inactive form, SDS-PAGE)
Names used: cathepsin D

Perez-Victoria, F.J.; Mardones, G.A.; Bonifacino, J.S. Requirement of the human GARP complex for mannose 6-phosphate-receptor-dependent sorting of cathepsin D to lysosomes (2008), Mol. Biol. Cell, 19, 2350-2362.
Organisms: Homo sapiens
Localisation: lysosome
Source tissue: HeLa cell
Names used: cathepsin D

Qiao, L.; Hamamichi, S.; Caldwell, K.A.; Caldwell, G.A.; Yacoubian, T.A.; Wilson, S.; Xie, Z.L.; Speake, L.D.; Parks, R.; Crabtree, D.; Liang, Q.; Crimmins, S.; Schneider, L.; Uchiyama, Y.; Iwatsubo, T.; Zhou, Y.; Peng, L.; Lu, Y.; Standaert, D.G.; Walls, K.C.; Shacka, J.J.; Roth, K.A.; Zhang, J. Lysosomal enzyme cathepsin D protects against alpha-synuclein aggregation and toxicity (2008), Mol. Brain, 1, 17.
Organisms: Caenorhabditis elegans, Mus musculus
Protein: Ctsd (P18242) [Mus musculus]
Source tissue: brain [Mus musculus]
Names used: cathepsin D [Caenorhabditis elegans, Mus musculus]

Cullen, V.; Lindfors, M.; Ng, J.; Paetau, A.; Swinton, E.; Kolodziej, P.; Boston, H.; Saftig, P.; Woulfe, J.; Feany, M.B.; Myllykangas, L.; Schlossmacher, M.G.; Tyynelae, J. Cathepsin D expression level affects alpha-synuclein processing, aggregation, and toxicity in vivo (2009), Mol. Brain, 2, 5-5.
Organisms: Mus musculus, Rodentia sp.
Localisation: lysosome [Mus musculus, Rodentia sp.]
Source tissue: brain [Mus musculus]; MES-23.5 cell [Rodentia sp.]
Names used: cathepsin D [Mus musculus, Rodentia sp.]

Capurso, C.; Solfrizzi, V.; DIntrono, A.; Colacicco, A.M.; Capurso, S.A.; Bifaro, L.; Menga, R.; Santamato, A.; Seripa, D.; Pilotto, A.; Capurso, A.; Panza, F. Short arm of chromosome 11 and sporadic Alzheimers disease: catalase and cathepsin D gene polymorphisms (2008), Neurosci. Lett., 432, 237-242.
Organisms: Homo sapiens
Protein: CTSD (P07339)
Names used: cathepsin D

Feron, D.; Begu-Le Corroller, A.; Piot, J.M.; Frelicot, C.; Vialettes, B.; Fruitier-Arnaudin, I. Significant lower VVH7-like immunoreactivity serum level in diabetic patients: evidence for independence from metabolic control and three key enzymes in hemorphin metabolism, cathepsin D, ACE and DPP-IV (2009), Peptides, 30, 256-261.
Organisms: Homo sapiens
Substrates and products: Hemoglobin + H2O -> ?
Source tissue: serum
Names used: cathepsin D

Masson, O.; Bach, A.S.; Derocq, D.; Prebois, C.; Laurent-Matha, V.; Pattingre, S.; Liaudet-Coopman, E. Pathophysiological functions of cathepsin D: Targeting its catalytic activity versus its protein binding activity? (2010), Biochimie, 92, 1635-1643.
Organisms: Homo sapiens
Substrates and products: Cath-D cleaves preferentially -Phe-Phe-,-Leu-Tyr-,-Tyr-Leu-, and -Phe-Tyr-bonds in peptide chains containing at least five amino acids at an acidic pH
Inhibitors (-): equistatin; when released into the plasma, cath-D is inactivated by its interaction with alpha2-macroglobulin at a neutral pH, but not at an acidic pH. DNA fragments can inhibit cath-D proteolytic activity; pepstatin A (most potent polypeptide inhibitor of cath-D)
Function: physiological function (Cath-D stimulates cancer cell growth in an autocrine manner, and also plays a crucial paracrine role in the tumor microenvironment by stimulating fibroblast outgrowth and tumor angiogenesis)
Expression: up-regulated (cathepsin D is overexpressed and hyper-secreted by epithelial breast cancer cells)
Localisation: cytosol (during apoptosis, lysosomal cath-D is released into the cytosol); endosome; lysosome
Source tissue: breast epithelial cancer cell (cathepsin D is overexpressed and hyper-secreted by epithelial breast cancer cells)
Variants: D231N (the mutant is devoid of catalytic activity)
Molecular weight: 34000 Da (mature enzyme); 52000 Da (proteolytically-inactive pro-enzyme)
Application: medicine (cathepsin D is an independent marker of poor prognosis in breast cancer as it is correlated with the incidence of clinical metastasis)
Names used: cath-D

Robert, F.; Bierau, H.; Rossi, M.; Agugiaro, D.; Soranzo, T.; Broly, H.; Mitchell-Logean, C. Degradation of an Fc-fusion recombinant protein by host cell proteases: Identification of a CHO cathepsin D protease (2009), Biotechnol. Bioeng., 104, 1132-1141.
Organisms: Cricetulus griseus
Substrates and products: casein + H2O -> ?; the enzyme belongs to an aspartic protease family and is preferably active at acidic pH
Inhibitors (-): pepstatin A
Source tissue: CHO cell
pH optimum: 4 (preferred pH for the hydrolysis of casein)
Purification: pepstatin A agarose gel column chromatography

Byun, H.O.; Han, N.K.; Lee, H.J.; Kim, K.B.; Ko, Y.G.; Yoon, G.; Lee, Y.S.; Hong, S.I.; Lee, J.S. Cathepsin D and eukaryotic translation elongation factor 1 as promising markers of cellular senescence (2009), Cancer Res., 69, 4638-4647.
Organisms: Homo sapiens
Inhibitors (-): pepstatin A (specific inhibitor)
Function: physiological function (cathepsin D plays a critical role in cell proliferation)
Expression: cathepsin D is not upregulated during apoptosis induced by 300 nM taxol or 0.01 mg doxorubicin or autophagy induced by 0.01 mM tamoxifen; up-regulated (senescence induced by ionizing radiation (6 Gy), 0.3 mM hydrogen peroxide or anticancer drugs (40 nM camptothecin, 0.03 mM etoposide, or 50 ng doxorubicin) is associated with up-regulation of cathepsin D)
Source tissue: embryonic fibroblast; fibroblast; HCT-116 cell; MCF-7 cell; MDA-MB-231 cell; NCI-H460 cell
Application: medicine (cathepsin D is a marker for the detection of cellular senescence induced by ionizing radiation of xenografted tumors)

Vashishta, A.; Ohri, S.; Vetvicka, V. Pleiotropic effects of cathepsin D (2009), Endocr. Metab. Immune Disord. Drug Targets, 9, 385-391.
Organisms: Homo sapiens
Natural substrates and products: amyloid precursor protein + H2O -> ?; angiostatin + H2O -> ?; apolipoprotein E + H2O -> ?; endostatin + H2O -> ?; prolactin + H2O -> ?; tau protein + H2O -> ?
Expression: up-regulated (cathepsin D expression and activity increases during epidermal differentiation)
Localisation: lysosome
Source tissue: breast cancer cell; cerebrospinal fluid; HaCaT cell; keratinocyte; lung cancer cell; macrophage; mammary epithelial cell; ovarian cancer cell; prostate cancer cell
Variants: A38V (the mutation is linked with Alzheimers disease)
Molecular weight: 34000 Da (mature active enzyme form); 48000 Da (single chain intermediate active enzyme form); 52000 Da (proenzyme)

Cruz-Soto, M.E.; Cosio, G.; Jeziorski, M.C.; Vargas-Barroso, V.; Aguilar, M.B.; Carabez, A.; Berger, P.; Saftig, P.; Arnold, E.; Thebault, S.; Martinez de la Escalera, G.; Clapp, C. Cathepsin D is the primary protease for the generation of adenohypophyseal vasoinhibins: cleavage occurs within the prolactin secretory granules (2009), Endocrinology, 150, 5446-5454.
Organisms: Rattus norvegicus
Substrates and products: prolactin + H2O -> vasoinhibin + ? (cleavage at Ser149)
Inhibitors (-): pepstatin A
Function: metabolism (cathepsin D is the primary protease for the generation of adenohypophyseal vasoinhibins)
Localisation: secretory granule
Source tissue: adenohypophysis

van der Hilst, J.C.; Kluve-Beckerman, B.; van der Meer, J.W.; Simon, A. Cathepsin D activity protects against development of type AA amyloid fibrils (2009), Eur. J. Clin. Invest., 39, 412-416.
Organisms: Homo sapiens
Substrates and products: serum amyloid A protein + H2O -> ?
Inhibitors (-): pepstatin A (cathepsin D inhibitor)
Function: physiological function (cathepsin D activity protects against development of type AA amyloid fibrils)
Localisation: lysosome
Source tissue: mononuclear cell; PBMC cell

Minarowska, A.; Karwowska, A.; Gacko, M. Quantitative determination and localization of cathepsin D and its inhibitors (2009), Folia Histochem. Cytobiol., 47, 153-177.
Organisms: Rattus norvegicus
Natural substrates and products: Albumin + H2O -> ? (15% cleavage at pH 3.0); alpha-globulin + H2O -> ? (12% cleavage at pH 3.0 and 3.5); beta-globulin + H2O -> ? (10% cleavage at pH 3.0 and 3.5); casein + H2O -> ? (20% cleavage at pH 3.5); Fibrin + H2O -> ? (12% cleavage at pH 3.0); Hemoglobin + H2O -> ? (100% cleavage at pH 3.0); does not cleave gamma-globulin and fibrinogen
Substrates and products: AMCA-Glu-Glu-L-Lys-L-Pro-L-Ile-L-Ser-L-Phe-L-Phe-L-Arg-L-Leu-Gly-L-Lys(biotinyl)-NH2 + H2O -> AMCA-Glu-Glu-L-Lys-L-Pro-L-Ile-L-Ser-L-Phe + L-Phe-L-Arg-L-Leu-Gly-L-Lys(biotinyl)-NH2; benzoyl-L-Arg-Gly-L-Phe-L-Phe-L-Leu-4-methoxy-2-naphthylamide + H2O -> ?; benzoyl-L-Arg-L-Pro-L-Phe-L-Phe-L-Leu-4-methoxy-2-naphthylamide + H2O -> ?; benzyloxycarbonyl-L-Pro-L-Phe-L-His-L-Leu-L-Leu-L-Val-L-Tyr-L-Ser-2-naphthylamide + H2O -> ?; D-Phe-L-Ser-L-Phe-L-Phe-L-Ala-L-Ala-4-aminobenzoate + H2O -> D-Phe-L-Ser-L-Phe + L-Phe-L-Ala-L-Ala-4-aminobenzoate; D-Phe-L-Ser-L-Ser-L-Phe-L-Phe-L-Ala-4-aminobenzoate + H2O -> ?; Gly-L-Phe-L-Leu-Gly-D-Phe-L-Leu + H2O -> Gly-L-Phe-L-Leu-Gly + D-Phe-L-Leu (3.0% cleavage); Gly-L-Phe-L-Leu-Gly-L-Phe-D-Leu + H2O -> Gly-L-Phe-L-Leu-Gly + L-Phe-D-Leu (6.0% cleavage); Gly-L-Phe-L-Leu-Gly-L-Phe-L-Leu + H2O -> Gly-L-Phe-L-Leu-Gly + L-Phe-L-Leu (100% cleavage); L-Asp-L-Arg-L-Val-L-Tyr-L-Ile-L-His-L-Pro-L-Phe-L-His-L-Leu-L-Leu-L-Val-L-Tyr-L-Ser-OH + H2O -> ?; L-Asp-L-Arg-L-Val-L-Tyr-L-Ile-L-His-L-Pro-L-Phe-L-His-L-Leu-L-Val-L-Ile-L-His-OH + H2O -> ?; L-Asp-L-Val-L-Arg-L-Tyr-L-Ile-L-His-L-Pro-L-Phe-L-His-L-Leu-L-Leu-L-Val-L-Tyr-L-Ser-OH + H2O -> ?; L-Phe-L-Ala-L-Ala-L-Phe(NO2)-L-Phe-L-Val-L-Leu-4-hydroxymethyl(pyridine) + H2O -> L-Phe-L-Ala-L-Ala-L-Phe(NO2) + L-Phe-L-Val-L-Leu-4-hydroxymethyl(pyridine); does not cleave Gly-D-Phe-L-Leu-Gly-L-Phe-L-Leu, Gly-D-Phe-L-Leu-Gly-D-Phe-L-Leu, and cyclic Gly-L-Phe-L-Leu-Gly-L-Phe-L-Leu; N-acetyl-Gly-L-Phe-L-Leu-Gly-L-Phe-OH + H2O -> ?
Inhibitors (-): cathepsin D has neither endogenous lysosomal nor cytosolic inhibitors; pepstatin A
IC50: 0.00001 mM for pepstatin A (IC50 less than 0.00001 mM, pH and temperature not specified in the publication)
Localisation: Golgi apparatus (procathepsin D is transported from cisterns of the rough endoplasmic reticulum to the Golgi apparatus); lysosome; rough endoplasmic reticulum (cathepsin D is synthesized in the rough endoplasmic reticulum as preprocathepsin D)
Source tissue: adrenal gland (highest hydrolytic activity); blood plasma; bone marrow; cerebellum; cerebrum; colon; duodenum; heart; ileum; jejunum; kidney; Kupffer cell (Kupffer cells exhibit highest liver cathepsin D activity); liver; lung; lymph node; very low detection in serum and blood cells; muscle; pancreas; spleen; stomach; thymus; urinary bladder
Subunits: heterodimer (1 * 34000 + 1 * 14000, mature cathepsin D)
Molecular weight: 14000 Da (1 * 34000 + 1 * 14000, mature cathepsin D); 34000 Da (1 * 34000 + 1 * 14000, mature cathepsin D); 48000 Da (single chain intermediate cathepsin D); 52000 Da (pro-cathepsin D); 54000 Da (prepro-cathepsin D)
pH optimum: 3 (complexification of hemoglobin with haptoglobin reduces the optimum pH from 3.0 to 2.8 for degradation and simultaneously causes a 50% decrease in degradation rate 50%)
pH range: 3-5 (at pH 3.0: about 25% of maximum activity, at pH 5.0: about 45% of maximum activity, beta-endorphin hydrolysis)
Temperature optimum: 40 °C
Temperature range: 20-50 °C (at 20°C: about 70% of maximum activity, at 50°C: about 30% of maximum activity)
pH stability: 2.5-8 (completely stable at pH 4.5-5.5, 90% loss of activity at pH 2.5, about 40% loss of activity at pH 3.0, about 5% loss of activity at pH 3.5-4.0, about 10% loss of activity at pH 6.0, about 30% loss of activity at pH 7.0, about 50% loss of activity at pH 7.5, about 80% loss of activity at pH 8.0)
Thermal stability: 20-65 °C (completely stable between 20 and 40°C, thereafter activity decreases continuously, 20% loss of activity at 50°C, 80% loss of activity at 60°C, complete inactivation at 65°C)
Names used: CTSD